MNXR187224: reaction in the MetaNetX namespace

Reaction: H(+) (MNXM1) + ent-kaur-16-en-19-oate (MNXM728350) + O2 (MNXM735438) + NADPH (MNXM738702) = NADP(+) (MNXM5) + steviol (MNXM740647) + H2O (WATER)
Mass and charge balanced.
Compounds:
- H(+) (MNXM1; mnx:PROTON), H, charge 1, SMILES [H+]
- ent-kaur-16-en-19-oate (MNXM728350; chebi:57297), C20H29O2, charge -1, SMILES C=C1C[C@@]23CC[C@H]4[C@@](C)(CCC[C@@]4(C)C(=O)[O-])[C@@H]2CC[C@@H]1C3
- O2 (MNXM735438; chebi:15379), O2, charge 0, SMILES O=O
- NADPH (MNXM738702; chebi:57783), C21H26N7O17P3, charge -4, SMILES NC(=O)C1=CN([C@@H]2O[C@H](COP(=O)([O-])OP(=O)([O-])OC[C@H]3O[C@@H](N4C=NC5=C4N=CN=C5N)[C@H](OP(=O)([O-])[O-])[C@@H]3O)[C@@H](O)[C@H]2O)C=CC1
- NADP(+) (MNXM5; chebi:58349), C21H25N7O17P3, charge -3, SMILES NC(=O)C1=CC=C[N+]([C@@H]2O[C@H](COP(=O)([O-])OP(=O)([O-])OC[C@H]3O[C@@H](N4C=NC5=C4N=CN=C5N)[C@H](OP(=O)([O-])[O-])[C@@H]3O)[C@@H](O)[C@H]2O)=C1
- steviol (MNXM740647; chebi:145011), C20H29O3, charge -1, SMILES C=C1C[C@@]23CC[C@H]4[C@@](C)(CCC[C@@]4(C)C(=O)[O-])[C@@H]2CC[C@]1(O)C3
- H2O (WATER; mnx:WATER), H2O, charge 0, SMILES [H]O[H]

The same reaction in each source database:
- ModelSEED rxn47024: NADPH + O2 + H+ + Kaurenic acid = H2O + NADP + (14alpha)-13-hydroxykaur-16-en-18-oic-acid
